Automatic matches of the figure's words to Homo sapiens gene names (unchecked): CA1, CASR, CCK

Caption: Scheme of the parietal cell of a gastric gland. The scheme explains receptors, ion transporters, and the neuroendocrine regulation of gastric acid secretion (). The components of concentrated hydrochloric acid are secreted by proton pumps (H+, K+ ATPases) and chloride channels. Aspirin enters the parietal cell from the bloodside (basolateral) and leads to an intracellular increase of the signaling molecule NO, converted by NOS (; ; ). The increase of NO leads to an increase of sGC, which increases intracellular cGMP levels and ultimately leads to the insertion of the H+, K+ ATPase on the apical membrane of the parietal cell. The conversion of NO can be inhibited by L-NAME, an analog of arginine, which inhibits NO production. Moreover, the intracellular NO/sGC/cGMP pathway can be inhibited by the sGC-inhibitor ODQ. Intracellular rise in cAMP (by histamine) or Ca2+ (by histamine, acetylcholine, Ca2+, or gastrin) following the stimulation of the basolateral receptors has a similar effect on the H+, K+ ATPases like cGMP. The direct neuronal stimulation appears by acetylcholine from the ENS, whereas the hormonal regulation of the parietal cell is dependent on neighboring, histamine-secreting ECL-cells and on G-cells, which secrete gastrin. Gastrin also influences histamine secretion in ECL-cells and leads to an increase of histamine secretion, which is described as the “histamine-gastrin-axis.” Somatostatin, secreted by D-cells, decreases intracellular cAMP levels and will stop the insertion and activation of H+, K+ ATPases.
Paper: Induction of Secretagogue Independent Gastric Acid Secretion via a Novel Aspirin-Activated Pathway. Alice Miriam Kitay, et al. Front Physiol. 2019;10:1264. PMC6795678, Figure 1
Pathway figure: Scheme of the parietal cell of a gastric gland
